GALE
Organism: Homo sapiens
Identifier: Q14376
Protein name: UDP-glucose 4-epimerase

Regulation collected from pathway and interaction resources:
- AR (Androgen receptor) regulates transcription of GALE [HTRIdb; PMID 20610535]
- Binding partners, no direction known: GALE [BioGRID, HINT, HPRD, HuRI, IntAct; PMID 18188677, 10801319, 11279032, 11279193, 25502805, 16189514, 25416956, 31515488, 32296183]

Intercellular roles and location: intracellular